00332 - Carbapenem biosynthesis in Parageobacillus thermoglucosidasius
Subsystem of Parageobacillus thermoglucosidasius NCIMB 11955 genome-scale model (BioModels BIOMD0000001084), a genome-scale metabolic model of Parageobacillus thermoglucosidasius. It holds 3 reactions and 3 genes.

1. ATP:L-glutamate 5-phosphotransferase, EC 2.7.2.11
   ATP + L-Glutamate + H+ → ADP + L-Glutamyl  (cytosol)
   Genes: RTMO01984

2. L-glutamate-5-semialdehyde:NADP+ 5-oxidoreductase (phosphorylating), EC 1.2.1.41
   NADPH + L-Glutamyl → L-Glutamate 5-semialdehyde + NADP+ + Orthophosphate  (cytosol)
   Genes: RTMO02636

3. L-glutamate 5-semialdehyde dehydratase (spontaneous)
   L-Glutamate 5-semialdehyde → Water + H+ + (S)-1-Pyrroline-5-carboxylate  (cytosol)
   Genes: RTMO05954